ALDH1A1
Organism: Homo sapiens

Complexes listed under this subunit:
atRetinoicAcid_byALDH1A1: ALDH1A1 x8 [CellChatDB, CellPhoneDB, PDB; PDB:8ene, PDB:8dno, PDB:8d46, PDB:5l2o, PDB:8wfq]